pectin degradation locus of Gramella flava (PUL0134)

Experimentally studied polysaccharide utilization locus (dbCAN-PUL).
Substrate: pectin
Direction: degradation
Organism: Gramella flava
Genome: CP016359.1, 2419679-2461893
Loci: GRFL_2154-GRFL_2182
Evidence: sequence homology analysis
PMID: 30341080
CAZyme families: CE8,PL9_1,GH28,GH105,GH43_10,GH28|PL9_1,CE12,CE8|CE10,CE12,PL10_1
Paper: Biochemical Reconstruction of a Metabolic Pathway from a Marine Bacterium Reveals Its Mechanism of Pectin Depolymerization. 30341080, Appl Environ Microbiol. 2018 Dec 13;85(1). pii: AEM.02114-18. doi: 10.1128/AEM.02114-18. Print 2019 Jan 1.

Pectin is a complex uronic acid-containing polysaccharide typically found in plant cell walls, though forms of pectin are also found in marine diatoms and seagrasses. Genetic loci that target pectin have recently been identified in two phyla of marine bacteria. These loci appear to encode a pectin saccharification pathway that is distinct from the canonical pathway typically associated with phytopathogenic terrestrial bacteria. However, very few components of the marine pectin metabolism pathway have been experimentally validated. Here, we biochemically reconstructed the pectin saccharification pathway from a marine Pseudoalteromonas sp. in vitro and show that it results in the production of galacturonate and the key metabolic intermediate 5-keto-4-deoxyuronate (DKI). We demonstrate the sequential de-esterification and depolymerization of pectin into oligosaccharides and the synergistic action of glycoside hydrolases (GHs) to fully degrade these oligosaccharides into monosaccharides. Furthermore, we show that this pathway relies on enzymes belonging to GH family 105 to carry out the equivalent chemistry afforded by an exolytic polysaccharide lyase (PL) and KdgF in the canonical pectin pathway. Finally, we synthesize our findings into a model of marine pectin degradation and compare it with the canonical pathway. Our results underline the shifting view of pectin as a solely terrestrial polysaccharide and highlight the importance of marine pectin as a carbon source for suitably adapted marine heterotrophs. This alternate pathway has the potential to be exploited in the growing field of biofuel production from plant waste.IMPORTANCE Marine polysaccharides, found in the cell walls of seaweeds and other marine macrophytes, represent a vast sink of photosynthetically fixed carbon. As such, their breakdown by marine microbes contributes significantly to global carbon cycling. Pectin is an abundant polysaccharide found in the cell walls of terrestrial plants, but it has recently been reported that some marine bacteria possess the genetic capacity to degrade it. In this study, we biochemically characterized seven key enzymes from a marine bacterium that, together, fully degrade the backbone of pectin into its constituent monosaccharides. Our findings highlight the importance of pectin as a marine carbon source available to bacteria that possess this pathway. The characterized enzymes also have the potential to be utilized in the production of biofuels from plant waste.

Genes in order:

GRFL_2154, 1-117 (-)
GRFL_2155, 225-3371 (+): transporter, TC 1.B.14.6.1
GRFL_2156, 3384-5180 (+): transporter, TC 8.A.46.1.3
GRFL_2157, 5209-6765 (+)
GRFL_2158, 6984-12446 (+): CAZyme, CE8
GRFL_2159, 12443-14293 (+): CAZyme, PL9_1
GRFL_2160, 14422-15219 (+)
GRFL_2161, 15231-16235 (+)
GRFL_2162, 16336-17169 (+)
GRFL_2163, 17171-17938 (+)
GRFL_2164, 17959-19362 (+)
GRFL_2165, 19362-20381 (+): signal transduction protein, PfkB
GRFL_2166, 20392-21066 (+)
GRFL_2167, 21104-22042 (+): transporter, TC 2.A.56.1.5
GRFL_2168, 22047-22514 (+): transporter, TC 2.A.56.1.5
GRFL_2169, 22511-23800 (+): transporter, TC 2.A.56.1.5
GRFL_2170, 23817-25280 (+)
GRFL_2171, 25293-26906 (+)
GRFL_2172, 26915-28093 (+)
GRFL_2173, 28095-29147 (-): transcription factor, LacI,DBD-SUPERFAMILY + 0036955
GRFL_2174, 29477-30880 (+): CAZyme, GH28
GRFL_2175, 30905-31912 (+)
GRFL_2176, 31914-33161 (+): CAZyme, GH105
GRFL_2177, 33174-34805 (+): CAZyme, GH43_10
GRFL_2178, 34808-37606 (+): CAZyme, GH28 + PL9_1
GRFL_2179, 37607-38407 (+): CAZyme, CE12
GRFL_2180, 38410-40326 (+): CAZyme, CE8 + CE10
GRFL_2181, 40319-41119 (+): CAZyme, CE12
GRFL_2182, 41133-42215 (+): CAZyme, PL10_1